MNXR151084: mRNA (2'-O-methyladenosine-N(6)-)-methyltransferase

Reaction: a 5'-(N7-methyl 5'-triphosphoguanosine)-(N6,2'-O-dimethyladenosine)-[mRNA] + S-adenosyl-L-homocysteine = S-adenosyl-L-methionine + a 5'-(N7-methyl 5'-triphosphoguanosine)-(2'-O-methyladenosine)-[mRNA]
Not balanced or not checked.
Compounds:
- a 5'-(N7-methyl 5'-triphosphoguanosine)-(N6,2'-O-dimethyladenosine)-[mRNA] (MNXM1101115; metacycM:m7G5-pppm6Am-mRNAs), C23H30N10O20P4*, charge -3, SMILES [*]OP(=O)([O-])O[C@H]1[C@@H](OC)[C@H](N2C=NC3=C(NC)N=CN=C32)O[C@@H]1COP(=O)([O-])OP(=O)([O-])OP(=O)([O-])OC[C@H]1O[C@@H](N2C=[N+](C)C3=C2N=C(N)NC3=O)[C@H](O)[C@@H]1O
- S-adenosyl-L-homocysteine (MNXM1102167; chebi:57856), C14H20N6O5S, charge 0, SMILES NC1=NC=NC2=C1N=CN2[C@@H]1O[C@H](CSCC[C@H]([NH3+])C(=O)[O-])[C@@H](O)[C@H]1O
- S-adenosyl-L-methionine (MNXM1363767; chebi:59789), C15H23N6O5S, charge 1, SMILES C[S+](CC[C@H]([NH3+])C(=O)[O-])C[C@H]1O[C@@H](N2C=NC3=C2N=CN=C3N)[C@H](O)[C@@H]1O
- a 5'-(N7-methyl 5'-triphosphoguanosine)-(2'-O-methyladenosine)-[mRNA] (MNXM739977; metacycM:m7G5-pppAm-mRNAs), C22H28N10O20P4*, charge -3, SMILES [*]OP(=O)([O-])O[C@H]1[C@@H](OC)[C@H](N2C=NC3=C(N)N=CN=C32)O[C@@H]1COP(=O)([O-])OP(=O)([O-])OP(=O)([O-])OC[C@H]1O[C@@H](N2C=[N+](C)C3=C2N=C(N)NC3=O)[C@H](O)[C@@H]1O
EC numbers: 2.1.1.62 (mRNA (2'-O-methyladenosine-N(6)-)-methyltransferase)

The same reaction in each source database:
- MetaCyc 2.1.1.62-RXN: S-adenosyl-L-methionine + a 5'-(N7-methyl 5'-triphosphoguanosine)-(2'-O-methyladenosine)-[mRNA] => a 5'-(N7-methyl 5'-triphosphoguanosine)-(N6,2'-O-dimethyladenosine)-[mRNA] + S-adenosyl-L-homocysteine + H+
